Tetrachlorodibenzodioxin (part 3 of 41)
Mus musculus, Comparative Toxicogenomics Database, MeSH D013749

- Gpr151, Gpr157, Gpr160, Gpr18, Gpr55, Gprin3, Gramd1c, Gsn, Gstp2, Gucy2c, Gzmb, H1f3, H1f6, H2ab1, H2-M2, H2-Oa, H2-Ob, H2-Q2, H2-T22, H4c18, Hamp, Hapln1, Hapln4, Harbi1, Hc, Hck, Heatr6, Hectd1, Hells, Hilpda, Hjurp, Hk2, Hk3, Homer2, Hrk, Hs3st3b1, Hsbp1l1, Hsd17b6, Hunk, Id4, Iffo1, Ifi44, Igfbp2, Igh-VJ558, Igkv6-14, Iglv1, Igsf6, Igtp, Il13ra2, Il18rap, Il1b, Il1r2, Ildr2, Inpp5d, Insrr, Ism2, Itga4, Itga8, Itgax, Itk, Itpka, Jam2, Jchain, Kalrn, Kazn, Kcnab3, Kcnc1, Kcnj10, Kcnj2, Kcnk1, Kcnk10, Kcnv2, Kdf1, Kif15, Kif20a, Kifc1, Kit, Klk1, Klk1b16, Klk1b24, Klra2, Klra21, Klra8, Klrb1b, Knl1, Knstrn, Krt25, L3mbtl1, Lad1, Lair1, Lama1, Laptm5, Lbh, Ldb3, Lect2, Lekr1, Lepr, Lilra5, Pirb, Lilrb4a, Lilrb4b, Lims1, Lingo4, Lmod3, Lox, Lpar1, Lpp, Lrit1, Lrrc14b, Lrrc19, Lrrc32, Lrrc8b, Lrtm1, Lsp1, Ltb, Ltbp2, Ltf, Ly86, Lypd6, Magel2, Malat1, Maob, Marchf1, Marchf9, Marveld3, Matn2, Mcoln3, Mdfi, Mdh1b, Mefv, Meiob, Melk, Mep1a, Mest, Mfsd6, Mgat4a, Miga1, Mlxipl, Mmd2, Mme, Mmp12, Mmp25, Mmp7, Mmp8, Mms22l, Mpdz, Mpz, Mrgpre, Ms4a1, Ms4a4b, Ms4a4c (PMID 26377647)
- Ms4a6b, Ms4a6c, Mtag2, Muc17, Muc4, Mup1, Mup11, Mup16, Mup19, Mup3, Mup5, Mup7, Mup9, Mybl1, Myl7, Myo1f, Myo1g, Myo6, Myof, Naip5, Nat8, Nat8f2, Nat8f5, Nbl1, Ncam2, Ncapg2, Nckap1l, Ncoa3, Ncr1, Nek2, Nek7, Nepn, Neurl3, Nfil3, Nipal1, Nipal3, Npc1l1, Npnt, Nptx1, Nt5e, Ntn3, Ntrk1, Ntrk2, Nxnl1, Oaf, Ocm, Odad4, Or14j2, Or2j6, Or4k2, Or4p21, Or4x13, Or5al5, Or5b21, Or5w20, Orm3, Otc, Otulinl, Oxct1, P2ry1, P2ry4, Pacrg, Pah, Parm1, Parpbp, Parvg, Paxip1, Pcdh19, Pcdhb10, Pctp, Pde3a, Pde4b, Pde6g, Pdilt, Pdlim3, Pdzk1, Pgap1, Pglyrp2, Pgpep1l, Pgrmc2, Phf11b, Phkg1, Pilrb1, Pklr, Pla2g4a, Plbd1, Plcg2, Pld4, Pld6, Plek, Plekhb1, Plekhg6, Plekhh1, Pls1, Pnlip, Pnliprp1, Pnpla3, Pnpla5, Polr2k, Pou2af1, Pou3f1, Pou4f1, Ppm1l, Ppp1r1b, Ppp1r3g, Prag1, Prelid2, Prob1, Prom1, Prr15, Prr16, Prr36, Prss23, Prss3, Ptgds, Ptger3, Ptgfrn, Ptk7, Ptprc, Pxdc1, Ifi209, Qpct, Rab11fip4, Rab30, Rab36, Rab39a, Raet1a, Raet1d, Rag2, Ralgds, Rapgefl1, Rarres2, Rasgrp1, Rasgrp4, Rassf2, Rbp1, Rbp7, Rdh16, Reg2, Reg3a, Reln, Retn, Rflnb, Rhbg, Rigi, Ripply1, Rmdn2, Rmi2, Rnase1, Rnase6 (PMID 26377647)
- Rnf130, Rnf144a, Rnf152, Rragd, Rspo1, Rufy4, S100a9, S1pr5, Saa3, Samd10, Samd3, Sapcd2, Sc5d, Scn10a, Scn8a, Sds, Selenbp1, Selenok, Sema3g, Sema4d, Sema4g, Sema5b, Septin10, Serinc2, Serpina12, Serpina1e, Serpina3f, Serpina3k, Serpina3m, Serpina7, Serpinb8, Serpinh1, Serpini2, Sgo2a, Sh3rf3, Shank2, Shc4, Shcbp1, Shisa2, Shisa9, Shmt1, SIGLEC5, Siglece, Skint3, Slamf8, Slc17a2, Slc17a3, Slc18a2, Slc22a12, Slc22a26, Slc22a3, Slc22a30, Slc25a36, Slc25a47, Slc26a10, Slc28a1, Slc2a2, Slc2a4, Slc30a4, Slc34a2, Slc35d1, Slc43a1, Slc4a9, Slc51b, Slc5a12, Slc5a4b, Slc5a9, Slc6a19, Slc9a3, Slco1a1, Slfn4, Smcp, Smoc2, Snai2, Snhg11, Socs1, Sorcs2, Sorcs3, Sowahb, Sox17, Spata13, Spink1, Spon1, Spry1, Sptb, Sqle, Src, Srgap3, Ssbp2, St6galnac2, St8sia3, St8sia4, Stk39, Sucnr1, Sult1a1, Sult2a7, Sult2a8, Sult3a1, Sun3, Susd4, Svil, Sycn, Syt15, Syt3, Tafa5, Tas1r3, Tbc1d9, Tchh, Tdrkh, Tent5b, Tent5c, Tgfb1i1, Tgfb2, Tgm3, Tgtp2, Them7, Themis2, Thoc2, Thy1, Tiam1, Tifa, Tinag, Tlcd2, Tlr1, Tlr13, Tlr5, Tlr8, Tmc7, Tmem119, Tmem150b, Tmem163, Tmem252, Cdc50b, Tmem62, Tmie, Tmprss4, Tmprss9, Tmtc4, Tnfaip8l3, Tnfrsf13b, Tnfrsf23, Tnnt1, Tpgs1, Traf1, Treh, Treml4, Trim15, Trim6, Trim66, Trim7 (PMID 26377647)
- Troap, Trpc1, Trpm6, Try5, Ttk, Tulp2, Uap1l1, Ubd, Ubxn4, Ucp2, Uggt1, Ugt1a1, Ugt1a5, Ugt1a7c, Ugt1a9, Ugt2b37, Ugt2b38, Ugt2b5, Uox, Usp43, Usp50, V1rg10, Vav1, Vnn1, Vtcn1, Vwce, Wapl, Wdfy4, Wdr11, Wdr91, Wfdc21, Wipf3, Wnt2, Xcr1, Xlr, Xlr4b, Xpnpep2, Xylb, Zc3h6, Zfand4, Zfp128, Zfp707, Zfp872, Zfp9, Zfpm1, Zmat4, Zmiz2, Zmynd10 (PMID 26377647)
- Abcg1, Acat1, Actr2, Adgrg1, Adra1d, Aif1, Alkbh6, Amd1, Amigo2, Ankrd9, Ap5m1, Apex2, Apoo, Arhgdia, Arhgdig, Arhgef10l, Ark2c, Asic1, Atg4d, Atg9a, Atl1, Atl2, Atp5f1c, Atp5mk, Atp6v0e2, Atp6v1f, Auh, B3galt5, B4galnt3, Bax, Baz1b, Bcan, Begain, Bglap, Bysl, C1qb, C1qc, Cacna2d1, Cacng3, Cacng4, Cacng8, Cadps, Caly, Cap2, Caskin1, Casp8ap2, Cbln4, Ccdc181, Ccdc22, Ccpg1, Ccz1, Cd52, Cdh13, Cdk14, Cdk2ap1, Cdk5r2, Ceacam13, Celf6, Cep350, Chl1, Chmp1a, Chrna4, Chtf8, Cibar1, Clcn4, Cldn11, Cldn5, Cmpk1, Cmtm5, Cnbp, Cnih3, Cnppd1, Col9a3, Commd9, Cox14, Cpa6, Cpne1, Crb2, Crebl2, Csf2ra, Ctsll3, Ctxn1, Cycs, Cyyr1, Daxx, Dcaf12, Dennd4b, Diras1, Disp2, Dlg2, Dmwd, Dnaja1, Dnal4, Dohh, Dzank1, Dzip1l, Eef1akmt2, Eeig2, Ehhadh, Eif1ax, Eln, Emb, Emc10, Eml2, Eml6, Entrep2, Eny2, Epb41l3, Epc2, Eps8, Erf, Ero1b, Esx1, Etnk2, Exosc4, Fam135a, Fam163b, Fam178b, Fam89b, Fbll1, Fbxw4, Fcho1, Fermt3, Fgf11, Fkbp3, Fkbp5, Folh1, Fscn1, Fstl3, Fuom, Fxyd6, Fxyd7, Fyn, Fzd10, Gad1, Galnt6, Get3, Get4, Gjc3, Gk, Gng11, Gng13, Gng7, Gp1bb, Gpank1, Gpm6a, Gpr27, Grin2c, Gstm3, Gtf2a1 (PMID 24680724)
- Gucy1a1, H1f4, H2ac24, H2aj, H2bc13, H3c11, H3c15, H4c1, H4c2, H4c3, Hgs, Higd1c, Hmgcs1, Hnmt, Hnrnpa3, Htra2, Ier5, Iglon5, Immp1l, Ints14, Ip6k3, Iqsec2, Irak4, Irf2bp2, Irf2bpl, Islr, Kcnab1, Kcnj9, Kcnk12, Kcnq1ot1, Kctd2, Khdrbs2, Klhdc7a, Klhl10, Klhl13, Klhl28, Klhl3, Krt5, Krt77, Larp1, Lgals7, Lgi4, Lin52, Lmtk3, Lpcat1, Lrrc58, Lrrn3, Luzp2, Ly6h, Lztfl1, Lzts1, Map4k2, Mapk7, Mapk8ip1, Mast3, Me1, Mfap1a, Mgat3, Mgll, Micu3, Mmachc, Mmp16, Mrpl34, Msantd3, Mt2, Mt3, Mtss2, Myadml2, Myl10, N4bp3, Naa20, Naa50, Nap1l5, Nat14, Ncor2, Ndufaf4, Ndufv3, Neto1, Ngrn, Nhlrc1, Nlk, Nog, Nopchap1, Npas1, Npy, Nrgn, n-THgtg5, Nudt3, Numbl, Nyap1, Opcml, Or2l13b, Or51v14, Or5a3, Or5ac19, Or5d43, Or8b39, Orc4, Pabpc1l2a, Pacs1, Pak5, Panx2, Paox, Paqr4, Paqr6, Parg, Pcbp4, Pcdh7, Pcdhga9, Pcdhgb4, Pcgf1, Pclo, Pcna, Pcsk1n, Pcsk6, Pde5a, Peds1, Pex11b, Pfkfb3, Phc3, Phlpp1, Pianp, Pip5k1c, Pkd2, Plcb4, Pnoc, Pnpt1, Polr2a, Ppdpf, Ppp1r37, Ppt1, Proser2, Psmc6, Ptpmt1, Ptpn4, Ptprf, Ptprn2, Pwwp3b, Qki, R3hdm4, Rab11b, Rab2b, Rabgap1l, Rac3, Ramac, Ramp2, Rap1gds1, Rasa3, Rasl2-9, Raver2 (PMID 24680724)
- Rbbp4, Rbm34, Rdx, Rims4, Ring1, Rnd2, Rnf123, Rnf150, Rnf2, Rnf208, Rnf217, Romo1, Ror2, Rpl13, Rpl17-ps1, Rpl23a-ps1, Rplp2, Rsrp1, Rtf2, Rtl6, Rtl8c, Rtn4rl2, Rufy3, S100b, Sarm1, Scamp5, Scfd2, Scg3, Scn1b, Sdccag8, Sdf2l1, Selplg, Sema7a, Serf2, Sertad4, Sfr1, Sh2b3, Sh3bgrl3, Sik3, Sirpa, Slc13a3, Slc17a7, Slc30a3, Slc30a5, Slc43a2, Slc48a1, Slc6a11, Slco1a4, Smap1, Smap2, Smarca5, Smim12, Sms, Sncb, Snord32a, Sorl1, Sox1, Spata2l, Spock1, Spryd7, Srcin1, Srsf11, Srsf5, Ssr1, Sstr4, Stk16, Stk32c, Sucla2, Sympk, Syngr3, Taf1b, Tagln2, Tbc1d16, Tbck, Tcl1b5, Tctn2, Tent4a, Tep1, Tesk1, Tgds, Tmem145, Tmem151a, Tmem178b, Tmem179, Tmem203, Tmem216, Tmem222, Tmem234, Tmem38a, Tmem39b, Tmsb15l, Tnfsf12, Tnk2, Tonsl, Tox, Tpm2, Trem2, Tril, Trim13, Trmt112, Trmt5, Tsnax, Ttyh1, Tubgcp5, Txndc16, U2surp, Ubc, Ube2d2a, Ube2ql1, Ubr3, Uchl1, Ugt3a1, Ulk4, Vamp1, Vash1, Vat1l, Vmn1r46, Vstm2b, Vwa5b1, Wdr19, Wdr83, Wdr83os, Wdtc1, Wnt5a, Wtap, Xlr4c, Xpo1, Yae1d1, Zbtb38, Zbtb6, Zcchc3, Zfp106, Zfp120, Zfp385a, Zfp7, Zfp709, Zfp771, Zfp869, Zfp959, Zmat1, Znf41-ps (PMID 24680724)
- Adnp2, Alx1, Alx4, Arx, Atf1, Barhl2, Batf, Batf3, Bmyc, Bsx, Cebpa, Cebpd, Cers6, Creb3l4, Csrnp3, Ctbp1, Dach1, Dbx1, Dlx5, Dlx6, Dmrt1, Dmrt3, Dmrta2, Dmrtb1, Drgx, E2f8, Elk4, Emx2, En1, En2, Eomes, Evx2, Fev, Fosl1, Fosl2, Foxb1, Foxb2, Foxd1, Foxd2, Foxe1, Foxe3, Foxf2, Foxi2, Foxl2, Foxn1, Foxn3, Foxn4, Foxo4, Foxp2, Foxp3, Gbx1, Gbx2, Gcfc2, Gcm1, Gcm2, Gli2, Grhl1, Gsc2, Gsx2, Helt, Hey2, Heyl, Hivep2, Hlx, Hmbox1, Hmx1, Hmx2, Hmx3, Hnf1a, Hnf4g, Homez, Hoxa11, Hoxa9, Hoxb1, Hoxb13, Hoxb2, Hoxb7, Hoxb8, Hoxb9, Hoxc10, Hoxc11, Hoxc13, Hoxc5, Hoxd1, Hoxd10, Hoxd11, Hoxd12, Hoxd13, Hsf3, Hsf4, Hsf5, Ikzf1, Irf4, Irx3, Irx4, Irx5, Irx6, Isl2, Klf12, Klf15, Klf17, L3mbtl4, Lhx1, Lhx2, Lhx9, Lmx1a, Lmx1b, Mafa, Mecom, Mef2b, Mef2c, Meis2, Meis3, Meox1, Meox2, Mesp1, Mesp2, Mga, Mixl1, Mrrf, Msx1, Msx2, Mta3, Mycs, Myog, Kat7, Myt1, Myt1l, Ncor1, Nfatc2, Nfe2, Nfe2l2, Nfe2l3, Nkx2-1, Nkx2-2, Nkx2-3, Nkx2-4, Nkx2-9, Nkx3-1, Nkx3-2, Nkx6-1, Nkx6-2, Npas2, Nr0b2, Nr1i2, Nr2c2, Nr2e3, Nr2f1, Nr5a1, Nrl (PMID 24058054)
- Olig1, Onecut1, Onecut3, Otp, Otx1, Ovol2, Pax1, Pax3, Pax4, Pax5, Pax7, Pax9, Pbx4, Phox2a, Phox2b, Pitx3, Pou1f1, Pou3f2, Pou3f3, Pou3f4, Pou5f2, Pou6f2, Ppara, Prop1, Prrx1, Pura, Rax, Rbpjl, Rere, Rorb, Rorc, Runx1, Runx3, Satb1, Sim1, Six2, Six3, Six4, Six6, Smad4, Smad7, Smad9, Sohlh1, Sox10, Sox18, Sox21, Sox6, Sox7, Sp3, Spdef, Spen, Spi1, Spic, Srebf1, St18, Stat4, Strn3, Tal1, Tbpl2, Tbr1, Tbx1, Tbx18, Tbx19, Tbx21, Tbx4, Tbx5, Tbx6, Tcf3, Tcf7l1, Tfap2b, Tfap2d, Tfap2e, Tlx1, Tlx2, Top2b, Trim28, Tshz1, Tshz2, Tshz3, Twist1, Vax1, Vsx1, Vsx2, Xbp1, Zfhx4, Zfp358, Zfp628, Zfp639, Zic1, Zic3, Zkscan5, Zscan12, Zscan20 (PMID 24058054)
- Aarsd1, Ablim3, Acot1, Acot3, Acot4, Acot8, Acp3, Acta2, Actn4, Adcy9, Aldh16a1, Apba3, Apbb2, Apol9a, Aprt, Araf, Arl6ip1, Atp6v1e1, Bcar1, Brd2, Btf3, Bud31, Ca8, Carmil1, Cbr1, Cc2d1b, Ccn2, Ccnl2, Ccs, Cdk6, Cebpb, Ces2b, Cetn2, Chad, Chsy1, Clcnka, Col1a1, Comt, Coq2, Coq4, Coro7, Cpeb4, Csnk2b, Cyb5rl, Daglb, Dazap1, Dcxr, Ddx39b, Ddx56, Diablo, Dnlz, Dph7, Dpp4, Ears2, Ehd3, Eif2s2, Eif2s3x, Eif3g, Eif4e2, Eif5a, Elovl5, Emc8, Enpp2, Entpd5, Epha2, Ephx1, Epn1, Erlin2, F2r, Fam167b, Fbxw9, Flot1, Fyb1, Gclc, Glrx5, Gmnn, Gpr146, Grpel2, Gsr, Gsta2, Gstm1, Gstm2, Gstt2, Gtf3a, Gtf3c1, H6pd, Hadhb, Hars1, Hdac10, Hdlbp, Hexa, Hmga1, Hsd17b2, Htatip2, Insl6, Ipo11, Ipo4, Iqcg, Itgb3bp, Itih5, Kdsr, Klhdc3, Lcor, Lhpp, Limd2, Neurl3, Lyn, Med1, Mfge8, Mfsd1, Mgrn1, Mlh1, Mlkl, Mlst8, Mospd1, Mroh2a, Mrps11, Mtif3, Naa10, Ndc1, Ndrg1, Ndufaf1, Neurl2, Nlrp12, Nhp2, Nr1i3, Or14j3, Paqr9, Pcp4l1, Pdap1, Pdzrn3, Pebp1, Pgap6, Phactr2, Phb1, Pin1, Pkig, Pla2g12a, Plcg1, Pmm1, Polr2c, Polr2f, Prpf6, Ptgr1, Pwwp4b, Rbm3, Rcn1, Rexo2, Rnaset2b, Rnf14 (PMID 20702594)
- Rnpepl1, Rpa1, Rpl29, Rpl31, Rpl7, S1pr3, Scd2, Scgb3a2, Serpina6, Setd1a, Sf3b4, Sft2d3, Shroom1, Slc16a7, Slc22a29, Slc25a28, Slc35b2, Slc39a13, Slc46a3, Snrnp40, Srgn, Srxn1, Ssr2, Stimate, Sult5a1, Taf10, Tars2, Tbcd, Thbd, Thnsl2, Timm22, Tm4sf4, Tm9sf1, Tmem11, Tmem219, Tnfaip8l1, Tnfrsf1b, Tns1, Tor1a, Trmu, Tsku, Tyw1, Ugt2b35, Zfp511, Zmpste24, Znhit1, Znhit2, Znrd2 (PMID 20702594)
- A1bg, Aatk, Acsl4, Adgre1, Afg2b, Alas2, Aldh3b3, Apol7a, Bin2, C4a, C8a, C9, Capn8, Ccl6, Cd300c2, Cd300ld, Cd5l, Cd74, Cfap43, Chrm3, Cib3, Cldn1, Coa6, Cox8a, Crygn, Csf3r, Ctcflos, Cux2, Cxcr4, Cyp17a1, Cyp21a1, Cyp26a1, Cyp2a4, Cyp2a5, Cyp2b13, Cyp2u1, Cyp39a1, Cyp3a44, Cyth4, Dclre1a, Dhrs9, Elane, Epb41l4aos, Evl, F3, Fam222a, Fam25a, Fcgr1, Fcor, Fdft1, Fgr, Fitm1, Fnip2, Folr2, Fpr1, Galnt15, Gas2l3, Gas7, Gbp11, Gbp7, Grem2, Gys2, H2-K2, Hectd2os, Hipk2, Hpx, Hsd3b5, Htra4, Idi1, Ifitm6, Igfbp1, Ighg1, Ighg2b, Ighg2c, Ighm, Igkc, Igkv14-111, Il1r1, Impg2, Insc, Itgal, Jrkl, Kcna2, Klhdc8a, Lama3, Lcn2, Lgalsl, Lrfn3, Lrp2bp, Mab21l3, Marco, Mir142hg, Mir6236, Mpeg1, Mpzl1, Msmo1, Mthfr, Mtnr1a, Mup12, Mup13, Mup14, Mup18, Mup20, Mup21, Mup-ps10, Mup-ps12, Mup-ps16, Mup-ps17, Mup-ps19, Mvk, Nampt, Nfam1, Nfasc, Ngef, Ngp, Nlrp3, Nmrk1, Notumos, Nox4, Nrep, Nrg4, Obp2a, Orm1, Orm2, Pde6c, Pde9a, Pdgfc, Phlda1, Pik3r5, Ppfia4, Ppp1r35, Ptgfr, Ptp4a1, Rac2, Rasd1, Retnlg, Rgs1, Rims3, Rnf186, Rpl31-ps8, Rpl37rt, Rpph1, Rps27rt, Saa1, Saa2, Saa4, Scara5, Sdc3, Serpina3g, Siglec1 (PMID 28922406)
- Sla, Slc15a3, Slc16a12, Slc22a27, Slc22a28, Slc30a10, Slc3a1, Slc41a2, Sult1e1, Sult2a1, Sult2a2, Sult2a3, Sult2a5, Sult2a6, Sult2a-ps1, Sult3a2, Sybu, Syne1, Tafa2, Tff3, Thrsp, Tiam2, Tmem238, Tmem25, Tppp, Tyrobp, Upp2, Utp14b, Vsig4, Wfdc17, Wfdc2, Ypel2, Zfp385b, Zfp970, Zfp971 (PMID 28922406)
- Abcc3, Abhd6, Acot7, Acot9, Akap10, Aloxe3, Amn, Amot, Anxa4, Ap1s1, Asns, Atad1, Bcl6b, Ca3, Cbr3, Ccnd3, Cd36, Cd3d, Cdkn1a, Cetn4, Cfb, Cfd, Chdh, Csnk2a1, Csrp1, Cyp1a1, Cyp4a14, Dclk1, Dcps, Dhrs3, Dnajb11, Dynll1, Dysf, Emc3, Emilin3, Fgfrl1, Fzd7, Gadd45b, Gck, Gfap, Gkap1, Gldc, Glo1, Got1, Gsta1, Gstp1, Gtf2i, H2-Aa, H2-Ab1, H2bc22, H2-Eb1, Hal, Hcn3, Hif1a, Hmox1, Hp, Ints9, Itih3, Josd1, Kcmf1, Kctd7, Kif21a, Kpna6, Lmo7, Lrrc39, Lrrc59, Maged2, Mak16, Mapkapk5, Mat2b, Mef2d, Mkrn1, Mrpl37, Mrps24, Myoz2, Ndufb2, Notch1, Nqo1, Pck1, Pepd, Pomgnt1, Ppan, Prmt8, Prss2, Rgs9, Rnpep, Scpep1, Serpinb6a, Slc27a2, Slc29a2, Slc66a2, Slpi, Smyd1, Snrnp200, Socs2, Sptbn1, Tbcel, Timm23, Tiparp, Tk1, Tkfc, Tnfaip2, Tns2, Tor3a, Tubb4b, Txnl4a, Ubfd1, Ugdh, Unc13c, Uvrag, Wap, Ypel1, Zfp94 (PMID 18343893)
- Asb9, Asz1, Barhl1, Cd302, Col11a1, Col12a1, Col14a1, Col15a1, Col5a1, Coq6, Cpxm1, Crx, Cyp2f2, Dhx33, Dpf1, Elf4, Epas1, Ereg, Fmo5, Fosb, H1f9, Hesx1, Hivep3, Hspg2, Itgb2, Kdr, Mmp10, Mmp19, Mnx1, Mov10l1, Mphosph10, Ncam1, Nucleolin, Neurod6, Nr4a1, Oas1c, Orc1, Ovol1, Pitx2, Plk2, Plpp3, Rcan1, Recql4, Rnf125, Rnf141, Sarnp, Six1, Smc1b, Spo11, Stim1, Stk31, Thbs1, Trim24, Trim30a, Xdh, Zbed3, Zbp1, Zfp113, Zfp125, Zfp354a, Zfp36l1, Zfp426, Zfp472, Zfp473, Zfp53, Zfp825, Zfx (PMID 16962184)
- Acvr2a, Arhgap5, Clca1, Esco1, Hspa1b, Igdcc4, Kitl, Kmt2a, Kmt2e, Lpin1, Luc7l2, Mki67, Nfat5, Nrip1, Pcm1, Ppig, Ranbp2, Rb1cc1, Rock1, Rrp12, Sh3bgrl, Smarcad1, Smc4, Stag2, Stxbp4, Tceal1, Tmed5, Tpr, Upf3b, Usp34, Vcan, Zfp207, Zfp52, Zfp638 (PMID 18691609)
- Btg2, Ca2, Ccn1, Cotl1, Ctsl, Epc1, Fabp5, Gadd45gip1, Id3, Myc, Pabpc2, Plk3, Rcor1, Scg5, Slco1b2, Sprr2d, Tcf4, Tnc (PMID 16611356)
- Adh1, C8g, Cyp2e1, Hadh, Lsm1, Rpl38, Sem1, Smu1 (PMID 17949056)
- Apoa4, Btbd9, mt-Co1, Cyp26c1, Cyp4a10, Slc22a17, Slc25a39, Sulf2 (PMID 28213091)
- Nr1d2, Nr1h4, Pogk, Ppp1r3c, Rxra, Spart, Sult1d1, Tgm2 (PMID 19770486)
- Ang, Fgf2, Il18, Il6, Tgfa (PMID 12167310)
- Atf6, Lipa, Lrp6, Pparg, Rspo3 (PMID 36222588)
- Bik, Bok, Tnfrsf14, Xiap (PMID 14718646)
- Ahr, Bmal1, Per2 (PMID 21182907)
- Ces2h, Mogat1, Pcsk9 (PMID 28238261)
- Dnah10, Mir1249, Mir30c-1 (PMID 39270811)
- Myh6, Slc2a1, Slc2a3 (PMID 17872374)
- Cd96, Tob2 (PMID 20159946)
- Ces4a, Fmo3 (PMID 25703434)
- Kcnj1, Slc12a1 (PMID 18606429)
- Tfap2c, Trp53 (PMID 14708085)
- Cyp1a2 (PMID 20819909)
- Cyp1b1 (PMID 15037607)
- Igfbp5 (PMID 17555868)
- Krt8 (PMID 12215675)
- Pou5f1 (PMID 36029422)
- Rad51b (PMID 23864506)
- Runx2 (PMID 24704097)
- Sh2d1a (PMID 27913140)
- Timp3 (PMID 19465110)

Tetrachlorodibenzodioxin results in increased expression of mRNA:
- Abcb6, Adamts18, Add3, Adpgk, Aftph, Ahctf1, Ahcyl1, Akap5, Akna, Ankib1, Aqr, Arfgef1, Arhgap21, Arl4a, Arsk, Asb13, Atad5, Ate1, Atf1, Atp11c, Atp2a2, Aurkb, B3galnt2, B3galt2, Bach1, Bbs12, Brca1, Brcc3, Btaf1, Btf3l4, Bub1, Cacybp, Camk2d, Cand2, Caprin1, Casd1, Casp8ap2, Ccdc40, Ccnb1, Cct4, Cdca2, Cdk7, Cdyl, Cenpn, Cenpq, Cenpu, Cep290, Cep63, Cherp, Chrna3, Chst11, Cisd2, Clip4, Cops2, Coq2, Cpsf6, Cpt2, Crebbp, Crk, Crot, Cul4b, Cyb561d1, Cyp2j6, Cyth3, Dapp1, Dck, Dclre1b, Dcun1d1, Ddx39a, Degs1, Dhx15, Dhx36, Dlg5, Dlgap5, Dnajc11, Dnm1l, Dnttip2, Dock11, Dph1, Dph5, Dpy19l3, Dtymk, Dyrk1a, E2f5, Edem3, Ednrb, Efr3a, Eif2ak4, Eif4enif1, Eif4g2, Eif4h, Epb41l5, Epm2aip1, Etfrf1, Exosc4, Fahd2a, Fancd2, Fastkd2, Fem1b, Fermt3, Fgf15, Fhod3, Fignl1, Fndc3b, Frs2, Gabpb2, Galc, Gbe1, Gca, Glt8d1, Gmps, Gnai3, Gpr137b, Gpr137b-ps, Gpr180, Grwd1, Gtf2a1, Gyg1, H2ac18, Hbb-bh1, Heatr5a, Hmbs, Hook1, Hsdl2, Iars2, Idi1, Ifrd2, Igbp1, Ilk, Ints1, Ints2, Iqgap2, Itga6, Itgb3bp, Jam2, Kank3, Kdm4a, Kel, Kif20a, Kif5b, Klf12, Knstrn, Kntc1, Kpna1, Kpna4, Kras, Larp7, Lca5, Lemd3, Lias (PMID 19465110)
- Limch1, Lin54, Lnpk, Lonrf3, Lrr1, Lrrcc1, Lta4h, Ltn1, Luc7l2, Lztfl1, Macir, Manea, Map2k5, Map3k4, Masp1, Mat2a, Mcc, Mcm6, Mdc1, Meis2, Mettl2, Mfap1a, Mfsd2a, Mkln1, Mlh1, Mmd2, Mmgt1, Mmrn2, Mn1, Mob4, Morc3, Mpg, Mrpl15, Mrpl28, Msh2, Msh3, Msrb3, Mtbp, Myo19, Myo5a, Myo9b, Ncapd3, Ncor1, Nedd9, Neto2, Nfxl1, Ngly1, Nipbl, Nipsnap3a, Nmnat1, Noc4l, Npat, Nsd2, Nsmce2, Ntrk2, Nudt7, Numb, Nup133, Nup153, Parp1, Pax6, Pbrm1, Pcdh8, Pde4dip, Pdzd8, Pex3, Pggt1b, Pgm3, Phf19, Phf3, Phka2, Phkb, Pigh, Pip4p2, Pkig, Plagl2, Pold3, Pole, Polr1e, Ppp4r1, Ppwd1, Prdm5, Prdx4, Prkcb, Psmc3ip, Psmc6, Psmd13, Psme4, Ptdss2, Ptpdc1, Ptprb, Ptprg, Ptprz1, Pwwp2a, Qars1, Rab11b, Rabep2, Raf1, Rai14, Rapgef6, Rasa3, Rbbp8, Rbm10, Rbm12, Rbmx2, Rbmxl1, Reep3, Reep6, Rfc4, Rgs7bp, Rmi1, Rnf157, Rnf216, Rnf25, Ro60, Rorb, Rpl5, Rttn, Samd8, Sash1, Sass6, Scap, Sclt1, Setd7, Sh3bgrl, Shcbp1, Shprh, Skp2, Slc16a6, Slc1a4, Smap1, Smarcal1, Smu1, Snx5, Snx7, Soat1, Sox11, Spast, Spice1, Ssr1, Stag2, Stk38l, Suclg2, Syde1, Syncrip, Tab2, Tbc1d15, Tbrg1, Tbrg4, Tdp2 (PMID 19465110)
- Tent2, Tex10, Tfb1m, Thap12, Thoc1, Thsd7b, Thumpd2, Tjp2, Tm9sf2, Tmed5, Cdc50a, Tmem65, Tmx3, Tnpo1, Tnrc6a, Top3b, Topbp1, Tox4, Tpd52l2, Trap1, Trappc12, Trim23, Trim24, Trim33, Trip12, Trip13, Tsen2, Tspan12, Tspan18, Tubgcp3, Tubgcp4, Tubgcp6, Txlna, Txnl1, Uba2, Uba3, Ubash3b, Ube2k, Ugp2, Ulk2, Usp2, Usp25, Usp28, Usp6nl, Wdr75, Wdr82, Xkr5, Xlr3b, Xpo1, Xpot, Xrcc2, Ybx1, Yeats2, Ythdc1, Ythdc2, Zfand2a, Zfand3, Zfhx3, Zfp11, Zfp24, Zfp324, Zfp37, Zfp426, Zfp438, Zfp472, Zfp800, Zfyve26, Zkscan17, Zwint (PMID 19465110)
- Aamp, Abcc1, Abcf2, Abl1, Acot8, Adam17, Adipor1, Ahsa1, Ahsg, Akt1, Alad, Alg9, Ap3m1, Apex1, Apex2, Aplp1, Aprt, Arhgef1, Arhgef7, As3mt, Asb6, Atf5, Atp1b3, Atp5f1a, Atp5mc1, Atp5po, Bccip, Bcs1l, Blvra, Bmp1, Brca2, Bysl, C1qtnf6, Calml3, Calr, Ccl17, Ccnh, Cct3, Cct5, Cct7, Cd86, Cdk18, Cdr2, Cdv3, Cebpz, Celsr3, Ces1e, Chga, Chtf18, Ckmt1, Cldn4, Clock, Cltc, Cnih2, Cnot4, Col26a1, Col5a1, Copb2, Cox5b, Cpne8, Crnkl1, Cry1, Cse1l, Csnk1g1, Csnk2a1, Csnk2a2, Ctps1, Cyp2j5, Dhfr, Dio2, Dlgap4, Dnai1, Dnajc3, Dnase1, Drg2, Dtnb, Ebi3, Echdc3, Eef1g, Egfr, Ehd3, Eif1a, Eif2s1, Eif2s2, Eif3d, Eif3g, Eif3j1, Eif4a3, Eif4e, Elp1, Emp2, Erh, Esam, Etfdh, Exosc10, Fam3d, Fbh1, Fgd4, Fgfrl1, Fkbp4, Fkbp7, Fubp1, Fuca1, Fxyd3, Fxyd4, G0s2, Galnt2, Ganab, Gap43, Gart, Gga1, Gng3, Gorasp2, Gosr1, Got1, Gps2, Gspt1, Gtpbp4, H2az1, H3f3b, Hars1, Haus1, Hbs1l, Hdac2, Hells, Hic2, Higd1a, Hnrnpa3, Hnrnpab, Hoxb7, Hoxd8, Hprt1, Hsd17b3, Hspa1l, Hspa5, Hspa9, Hspe1, Ifi44, Il2rg, Ing1, Ing4, Inhba, Ipo4, Jak2, Kars1, Kcmf1, Kdelr2, Klf7, Kpnb1, Krtcap3 (PMID 17942748)
- Lck, Ldha, Letm1, Lhfpl2, Lin7b, Lrp1b, Lyar, Macf1, Magoh, Maob, Matn2, Mbd1, Mbd3, Mdk, Med25, Med28, Megf6, Mgat2, Mical1, Mkrn2, Mlxipl, Morf4l2, Mrpl13, Mrpl17, Mrps31, Mtap, Mthfd1, Naa35, Nae1, Ncoa4, Ndst2, Ndufa1, Ndufb7, Ndufs8, Ndufv2, Nek4, Nek6, Nes, Nf2, Nfkbiz, Nifk, Nnat, Nnmt, Npepps, Npm3, Nrbp1, Nsg2, Nudc, Ociad1, Oga, Ormdl3, Osr1, P4ha2, Pa2g4, Pacsin2, Pak4, Parp2, Paxip1, Pbk, Pcbp1, Pced1b, Pdia4, Pdk3, Pdlim1, Pdpn, Phb1, Phc2, Phf5a, Phgdh, Pip5k1c, Pkn2, Pla2g4a, Pold2, Pold4, Polr1c, Ppfia1, Pphln1, Ppif, Ppil2, Ppm1g, Ppp5c, Pprc1, Prkcsh, Prm3, Prmt1, Prpf31, Psma4, Psmb2, Psmb3, Psmb5, Psmc2, Pstpip1, Ptger4, Ptn, Pxk, Pycr1, Pycr2, Pygm, Rab28, Rab6a, Rabggtb, Rad51ap1, Ranbp1, Rangap1, Rasa2, Mak16, Rbm3, Rbm6, Rcn1, Rfc1, Rgs19, Rnf126, Rpa3, Rpf2, Rpl22, Rps14, Rps27l, Rrs1, Rtca, Scamp1, Scp2, Sdad1, Sdhd, Sec14l4, Sec61a1, Serf2, Serpina1b, Serpinf2, Set, Sf3b3, Sh3glb2, Sigmar1, Slbp, Slc11a2, Slc22a13, Slc25a25, Slc30a6, Slc30a9, Slc34a3, Slc35b1, Slc35b4, Slc39a7, Slc7a10, Slc7a8, Slco4a1, Smarcd2, Smarce1, Rexo2, Snrpd1, Sod2 (PMID 17942748)
- Sorbs3, Spa17, Srm, Srpk3, Ssr4, Sstr2, St3gal3, Stat2, Stk25, Strap, Stx2, Supt3, Taf12, Tars1, Tbk1, Tcn2, Tfdp1, Tial1, Timm23, Tmem14c, Tomm70a, Tor2a, Tox3, Trex2, Trim11, Trim35, Trim39, Tuba1c, Tubb3, Tubgcp2, Tusc3, Ube2d3, Ubl3, Uck2, Ugcg, Uhrf1, Vbp1, Vps16, Wdr36, Wdr46, Wfdc1, Xbp1, Ywhab, Ywhae, Zc3h3, Zfand5, Zfp511, Znhit2 (PMID 17942748)
- Abat, Abca8a, Abcb1b, Abcc4, Abcg5, Abhd15, Acaa1b, Acaca, Acbd5, Acot1, Acot2, Acot3, Aff1, Agmo, Agxt, Ahcyl2, Aldh1l1, Aldh8a1, Aldoa, Alg2, Amot, Ampd2, Ankrd10, Anxa2, Anxa6, Aox3, Ap3d1, Apip, Aplp2, Arih2, Arpc5, Arxes2, Atp11a, Atp13a4, Atp1a1, Atp2b1, Atp8a1, Aurkaip1, Bace2, Basp1, Bcar1, Bex1, Bfar, Blcap, Bmf, Bmpr1a, Bms1, Bptf, Hgh1, C2cd2l, Cachd1, Cask, Cbfa2t3, Ccdc162, Ccdc30, Ccnd2, Ccne1, Ccno, Cd320, Cd59a, Cdc20, Cdca8, Cdk13, Cemip2, Ces1g, Ces1c, Ces1f, CES3, Cfhr1, Chka, Chsy3, Cldn14, Cldn15, Cldn2, Clec2d, Coro1b, Cpeb4, Cramp1, Ctsh, Ctsz, Cxcl13, Cyb5b, Cyp2c37, Cyp2c55, Dctd, Dcxr, Dhcr24, Dpyd, Dzip3, E2f2, Ehd1, Enah, Entpd4, Epc1, Ets1, Etv5, Exosc5, Eya3, Fabp2, Fam76b, Fbp2, Fdft1, Flvcr1, Frmpd3, Gab1, Gale, Gapdh, Gatad2a, Gcat, Gcc1, Gfpt1, Ggcx, Ggta1, Gipc2, Gjb1, Gls, Gnb5, Gng12, Got2, Gprc5a, Grb10, H2az2, Herpud1, Herpud2, Hes1, Hgfac, Hibadh, Hjurp, Hmga2, Hmgcr, Hmgn3, Hnf4a, Hnmt, Hsd17b6, Hykk, Icam1, Idh1, Ier5, Igdcc4, Igf2r, Igkv12-46, Il1rn, Insig1, Ints6, Ipo5, Iqgap1, Iws1, Junb, Kif18b, Kif2c (PMID 19770486)
- Klb, Klhdc3, Klhdc8a, Klhl42, Klrg2, Kremen1, Krt20, Krt23, Ldaf1, Lgals9, Lims1, Lrp8, Mafk, Maged2, Mast3, Mbp, Mcm3, Mcm4, Mcm5, Metrnl, Mocs2, Mphosph9, Mre11a, Mrgpra1, Mri1, Mrpl1, Mrps22, Msl1, Mttp, Mybbp1a, Myh9, Myo15a, Naa40, Nab1, Ndn, Ndor1, Ndufa7, Ndufb3, Necap1, Nectin2, Nek2, Neurl1a, Nfil3, Nid1, Nlk, Nlrp12, Nono, Nrg1, Nrn1, Ntaq1, Nup43, Olfml1, Oplah, Oxct1, Pabpn1, Palld, Pbld1, Pbld2, Pcp4l1, Pfdn2, Pik3r3, Pkdcc, Pkm, Plcg2, Plcxd1, Plrg1, Pnpla8, Ppan, Ppp1r7, Ppp1r8, Preb, Prpf8, Prr15, Psap, Ptp4a1, Ptpn11, Pwwp4b, Rab11fip5, Rab30, Rab3d, Rabep1, Rap2b, Rbp1, Rbpj, Rcan3, Rdh10, Reps1, Rest, Rhoc, Rigi, Rmdn2, Rnf20, Rps6kb2, Rrad, Rrp1, Rtn4, Rtn4rl2, Sars2, Scd2, Sdc4, Sdf2l1, Sec16b, Sema3e, Septin11, Septin4, Serinc3, Serpinb6a, Serpind1, Sfn, Sfpq, Sh3d19, Sh3pxd2b, Slc12a5, Slc12a6, Slc13a3, Slc16a2, Slc19a1, Slc22a27, Slc24a3, Slc25a28, Slc2a9, Slc38a1, Slc46a3, Slc4a11, Slc6a12, Slc7a4, Slc7a9, Slf1, Smad5, Smpd1, Snap29, Snx15, Socs5, Sord, Sox17, Spon1, Srpk1, Srsf10, Steap1, Steap4, Stx5a, Stxbp2, Sumf1, Synpo, Sytl2, Taok1, Tatdn1, Tbc1d16, Tbc1d17, Tbc1d8 (PMID 19770486)
- Tcf7l2, Tdo2, Tfrc, Thbs1, Tifa, Timp1, Tinf2, Tmem39a, Tmem71, Tmsb10, Tnfrsf21, Tnfrsf23, Tomm6, Tsn, Tspan13, Tspan31, Ttc36, Tubb2b, Uap1l1, Ube2l3, Ube2l6, Ube2z, Ubtf, Ucp3, Upp2, Usp48, Utp20, Vhl, Vmn1r15, Vnn3, Vps13d, Vps4b, Vtn, Wbp11, Wdr91, Wwox, Yaf2, Ybx3, Ylpm1, Ywhah, Zc3h12d, Zfp282, Zfp566, Zfp715, Zfp94, Zfr (PMID 19770486)
- Abcb8, Abtb3, Acat3, Ada, Adamts5, Adcy7, Adora1, Adrb2, Afdn, Aff3, Afp, Akap1, Als2, Anp32a, Anpep, Apbb2, Apold1, Arhgap10, Arhgap28, Arhgap6, Arhgef28, Arhgef3, Arrdc3, Artn, Ascc1, Atg9b, Atp6v0d1, Atp9a, Atxn1, Baiap2l1, Bet1l, Bmp2, Bpgm, Bsn, C1qtnf1, C1qtnf3, Caprin2, Ccbe1, Ccl20, Ccrl2, Cd248, Cd276, Cd38, Cda, Cdh26, Cdsn, Chac1, Cish, Clca1, Cygb, Cysltr1, Ddi2, Ddit4l, Dhrs1, Dhrs7, Dhx34, Disp2, Dlk1, Dll1, Dpep1, Dtx3l, Dtx4, Ecel1, Edc3, Eef2k, Egln3, Elp3, Enpp1, Enpp3, Epb41l3, Epb41l4a, Evc, Exph5, Fbxo32, Fgfbp3, Flrt3, Foxa2, Garem1, Gas2, Gbp2, Gbp6, Ggt5, Gk5, Glcci1, Glul, Gnb4, Gpr146, Gsdmd, Gulp1, H13, H19, Hebp1, Hlf, Hoxa2, Hs3st1, Ifi30, Ifi47, Ift56, Igsf3, Igsf8, Il4ra, Inhbb, Ints6l, Irak2, Itih5, Kbtbd11, Kcnk2, Kcnk6, Kif26b, Krt80, Lcorl, Ldb3, Lmod1, Lrrc8d, Lum, Malt1, Mboat4, Med24, Megf10, Mettl1, Mettl27, Mfap3l, Mllt3, Mpp4, Myo7a, Nav1, Nbl1, Nme5, Nmnat2, Nop10, Nos3, Noxo1, Nr1d1, Nr4a3, Nt5e, Oaf, Olfm1, Osbpl2, P2rx6, P3h2, Pak3, Parp9, Pcdh19, Pcp2, Pcyt1b, Pdk1, Pex2, Phf7, Pip4k2b, Pitpnc1 (PMID 19933214)
- Plek, Plekhh2, Pml, Pnldc1, Pnoc, Ppm1l, Prrx2, Prss35, Prx, Psmb8, Psmb9, Ptger2, Pvalb, Rab3b, Ramp2, Rassf6, Rbfox1, Retn, Rhoj, Rhpn2, Ripk3, Rnf217, Rtl5, Rtn2, Rtn4rl1, Rufy1, Runx1, Rusc2, Scara5, Sec61a2, Selenbp2, Sergef, SIGLEC5, Slc16a9, Slc1a2, Slc22a14, Slc22a4, Slc25a22, Slc26a2, Slc2a6, Slc36a2, Slc38a2, Slc40a1, Slc6a9, Slc7a1, Smoc1, Smpd3, Snca, Snrpa1, Snx18, Sorcs2, Sphk1, Spock2, Spon2, Spry1, Ssbp2, Ssx2ip, St3gal6, St8sia1, Stard8, Stc1, Stx17, Syne2, Tagln2, Tapbpl, Tbc1d1, Tchh, Tgfbi, Tha1, Tiam1, Tll1, Tm2d3, Tmem119, Tmem140, Tmem237, Tmem26, Tmem38b, Tmem97, Tnfrsf18, Tnik, Tpcn2, Tpst2, Trib3, Trim12a, Tsc22d3, Tsku, Tspan33, Ttc28, Ttc8, Tyro3, Unc13b, Unc45b, Unc5c, Usp46, Vav3, Vgf, Vstm2a, Wfs1, Xpr1, Zbp1, Zfp28, Zfp39, Zfp608, Zfp9, Zhx2 (PMID 19933214)
- Abce1, Acadsb, Actb, Actn1, Ankra2, Anp32b, Arl6ip5, Atl2, Atp6v1g1, B4galt6, Capn7, Catsperg2, Ccn2, Ccn5, Ccser2, Cdc37l1, Cdh13, Ceacam2, Cebpa, Cetn2, Chm, Chmp3, Chn2, Chordc1, Chrna6, Clcn3, Clcn4, Col1a1, Col5a2, Cox6c, Cpox, Crim1, Csf1r, Csf2ra, Ctbp2, Cts6, Cul5, D1Pas1, Ddr2, Dlg1, Dnase2a, Dtnbp1, Dynlt3, Eif3j2, Eif3m, Eloc, Endod1, Esd, Evi5, Fbln2, Fbn1, Fbxo22, Fgf7, Fkbp3, Ftl1, Ftl2-ps, Fundc1, Gemin6, Ghrl, Gimap3, Gmfb, Gng10, Gpx8, Gsk3b, Gstm1, Gstp1, Gstt2, Hccs, HLA-DPB1, Hmgb2, Hoxd12, Hs6st2, Hsp90aa1, Hspa1b, Hspg2, Hsph1, Igf1, Igf1r, Igfbp2, Ikbip, Kdm6a, Kif3c, Kpna3, L1Md-Tf26, L1Md-Tf30, Lactb2, Man1a, Man2a1, Metap2, Mgst1, Mpdz, Mpp2, Mrps33, Naa30, Nasp, Ncbp2, Ndfip1, Ndufa6, Nek7, Nfe2l2, Nkiras2, Npr3, Nr1d2, Nr3c1, Nupr1, Ogn, Or51b6, Pafah1b1, Pals1, Pde7b, Pdgfrb, Cpq, Pgd, Phlda1, Pibf1, Pik3c2a, Pin4, Pinx1, Pja2, Plekha3, Plscr2, Pou2f3, Ppfia3, Ppp2r5d, Prdx1, Prorsd1, Prpf40a, Rab27a, Ranbp2, Rb1cc1, Rbmx, Rfc5, Rnd3, Rnf2, Rpl23, Scp2-ps2, Selenok, Serp1, Slc39a11, Smc1a, Snapc3, Snrpe, Snrpf, Snx6, Sod3, Sox4, Spop, Sqstm1, Stk39, Stx4a (PMID 15034205)
- Sumo1, Taldo1, Tcf3, Tdrd1, Terf2ip, Tlm, Tm9sf3, Tmem184c, Tmem33, Tmx2, Tnfaip1, Trem2, Ttf1, Tug1, Tulp4, Txnrd1, Tyrp1, Ube2a, Ube2b, Ube2v2, Ucn, Ugt1a6a, Usp15, Utp3, Vamp4, Vmn2r89, Vnn1, Wbp4, Ykt6, Zc3h15, Zdhhc20, Zeb1, Zbtb35, Zfp36, Zfp704, Zfp90 (PMID 15034205)
- Abcg3, Acer2, Acod1, Acot4, Adat2, Aldh3b1, Alkbh1, Apol7c, Arl2bp, Art2b, Asf1b, Bcap29, Bin2, C5ar1, Ccdc137, Ccl3, Cd209a, Cd300e, Cd40, Cd72, Cd79b, Cenpm, Ces1b, Ces2d-ps, Clec4a1, Clec4a2, Clec4a3, Clec4n, Clec9a, Cntnap4, Coro1a, Cyb561, Dnm3os, Erbb4, Erdr1x, Esrrg, Faap24, Fbxl12, Fbxo36, Fcgr4, Fgl2, Fhit, Fpr1, Fpr2, Fxyd5, Galk1, Gbp2b, Gml2, Gmnn, Gnl3, Gpnmb, Gpr183, Gsap, Gzmb, H2ac15, H2-Ob, Hilpda, Hnf4aos, Htra1, Ifi205, Ifrd1, Ighv1-62-1, Igkv10-96, Igkv14-111, Igkv6-15, Igkv6-32, Igtp, Ism2, Jaml, Josd2, Klra10, Klra2, Lair1, Lgals1, Lpxn, Lrtm1, Lsp1, Luc7l, Ly6c1, Mest, Mfsd8, Mgat4a, Mical2, Mirt2, Ifi211, Mrgpra9, Mrgprb2, Mroh2a, Mybl1, Myl9, N4bp2l1, Rmp64, Nkg7, Nkx2-9, Nop56, Nudt21, Oas1a, Oas2, Or14c40, Or1x2, Or52e18, Or56b6, Or8g50, Ovol1, Parm1, Pcdha7, Pfn2, Phospho2, Pimreg, Pld4, Pld6, Ppp1r3c, Prl2c5, Prom1, Pusl1, Rac2, Rac3, Rassf1, Reep5, Rgs1, Riok2, Ripply1, Robo1, Rpl35a, Rps15a, Rps27a, Sccpdh, Scimp, Sell, Serpina3i, Serpinb10, Serpinb9f, Slamf6, Slc1a5, Slc22a29, Slc35d2, Slc36a3, Slc6a19, Smim24, Snora69, Snora75, Snord14a, Snord16a, Sorcs3, Spi1, St8sia3, Stard6, Stimate, Tagln, Tbxas1 (PMID 26290441)
- Teddm3, Tert, Them7, Themis2, Tifab, Tipin, Tlr1, Tlr13, Tlr7, Tmem62, Tmem86b, Tnnc1, Trbv4, Trim15, Trmt10a, Trpv4, Tubb2a, Upp1, Vcpkmt, Vmn1r174, Vmn1r51, Zfas1 (PMID 26290441)
- Abhd5, Abhd6, Acadm, Acot7, Adam2, Akt2, Ap1s1, Aptx, Art4, Atad1, Atg12, Atrip, Aven, Bcl6b, Bdnf, Ca2, Ccnd3, Cd36, Cdca5, Cep72, CES2, Cfb, Cfdp1, Chd1l, Chpf2, Col4a1, Dclk1, Dennd2b, Dhrs3, Dnajb11, Dnmt3a, Dusp6, Dynll1, Eif1ax, Eif4g3, Eif6, Emc3, Emcn, Eme1, Emilin3, Ephx1, Epyc, Fgd6, Fpgs, Fzd7, Gclc, Gdpd1, Gkap1, Glo1, Grpel2, Gss, Gsta4, Gtf2i, H2-DMb1, Hhipl2, Hif1a, Hip1, Hjv, Hoxa5, Hpgd, Ikbke, Irf5, Itgb1, Josd1, Kdelr3, Krtcap2, Lancl1, Lman1, Lpin2, Magi3, Mapkapk5, Mat2b, Mcm3ap, Med11, Mfap3, Mios, Mrpl37, Myh6, Myog, Myoz2, Hemk2, Nfrkb, Nfx1, Nomo1, Nucb1, Opa1, Paics, Pcbd1, Pepd, Pih1d1, Plek2, Pomgnt1, Prkar1a, Ptges, Ptgr2, Pxmp2, Rab10, Rbm33, Reln, Rnpep, Rpl12, Rpl22l1, Rpl37, Rplp0, Rras2, Scrib, Sgtb, She, Slc25a46, Slc30a1, Slc66a2, Slc6a6, Sncb, Srp19, Stc2, Tbc1d14, Tbca, Tcf4, Tmem132a, Tmem176a, Tmem43, Tmpo, Tnfaip2, Tnfrsf25, Tnni2, Trak1, Tubb5, Txnl4a, Ubap1, Ubiad1, Ubl5, Ucp2, Ugdh, Uso1, Vav1, Wap, Wdr11, Zfp148, Zmynd8 (PMID 15328365)
- Ackr3, Acox2, Akr1a1, Aldh16a1, Anapc5, Aqp9, Atp6v0a1, Axin2, C1qbp, Camkk2, Cbr1, Ccs, Cdipt, Cgrrf1, Clic4, Cnih1, Cnpy2, Comt, Cox19, Cyb5a, Dctn6, Derl1, Dhps, Dlat, Dym, Ecsit, Eef1d, Eif3e, Elp2, Emc8, Eml4, Erbb3, Exoc3, Faah, Fbxw9, Flot1, Foxo3, Gfer, Glrx5, Gphr, Gsr, Hacl1, Hadh, Hexa, Hmgn1, Imp4, Insl6, Ipo13, Lcat, Lims2, Lmo7, Lrp4, Map2k3, Mapre3, Mgll, Micu2, Mocos, Mrpl24, Mrps34, Mrps7, Myo1b, Naprt, Neu1, Nisch, Nlrp6, Nhp2, Nr2c1, Nsun2, Nup155, Pabpc1, Pbld1, Pde2a, Pdzrn3, Pebp1, Pef1, Phb2, Pigx, Pla2g12a, Plcg1, Plpp2, Plpp3, Polr2f, Polr2j, Ppfibp2, Psmb10, Psmb4, Psmc4, Psmg1, Ptcd3, Ptgr3, Rack1, Rpl11, Rpl13a, Rpl18a, Rpl26, Rpl32, Rpl4, Rpl7, Rpl8, Rps11, Rps19, Rps21, Rps3, Rps9, Rtcb, Rwdd2b, Sbds, Scpep1, Serpina6, Setd3, Shmt2, Slc35f5, Slc3a2, Srxn1, Sult5a1, Tcp1, Thnsl2, Tkt, Tm2d2, Tpm1, Txn2, Umps, Upb1, Uvrag, Vdac1, Vps29, Vps53, Washc2, Wipf3, Zmiz2 (PMID 18796159)
- Ago3, Akap11, Angptl1, Ankhd1, Arhgef9, Armcx5, Ash1l, Asic1, Atg4c, Baz2b, Bmpr2, Cacna2d1, Catsperg1, Ccnl1, Cdc42bpa, Cep350, Chd9, Chuk, Csnk1g3, Cstf3, Ctnnal1, Dclre1a, Defb33, Dennd4a, Dnajc19, Fam184a, Fchsd2, Fktn, Garin1a, Golgb1, Gria4, Guf1, Hoxc4, Ift80, Itgb8, Kcnj13, Kcnrg, Kctd9, Klk1b22, Kmt2c, Krtap12-1, Lhfpl3, Lrrc4, Lrrtm2, Mmaa, Mpc1, Mtcp1, Mtif2, Myef2, Negr1, Nfat5, Nin, Nkain3, Nktr, Noc3l, Or2t44, Or4x13, Or52e5, Pde5a, Pde6g, Phc3, Phf24, Plscr4, Polr2k, Pram1, Primpol, Prpf38b, Prpf4b, Ptpn12, Rbbp6, Rc3h1, Rc3h2, Rev1, Rnf139, Rnf170, Rspry1, Samd5, Sbno1, Scai, Scn2a, Sdccag8, Secisbp2l, Senp7, Sf3b1, Sfmbt1, Sfxn4, Siglech, Slc24a5, Slc25a36, Slc25a40, Slc39a10, Spag9, Srek1, Srsf11, St7l, Stxbp5, Taf1, Tbc1d19, Tbl1xr1, Tmcc1, Tmem220, Trps1, Ttc14, Ttpa, Tubgcp5, Ubr3, Usp29, Usp47, Wnk1, Wrn, Wtap, Xrn1, Zbtb20, Zbtb26, Zc3h13, Zcchc7, Zfc3h1, Zfp26, Zfp445, Gm44505, Zmym4 (PMID 21354282)
